MNXR201450: reaction in the MetaNetX namespace

Reaction: formaldehyde (MNXM1364673) + CO2 (MNXM13) + a 2'-deoxyadenosine in double-stranded DNA (MNXM1563319) + succinate (MNXM25) = 2-oxoglutarate (MNXM1368744) + an N(1)-methyl-2'-deoxyadenosine in double-stranded DNA (MNXM1563201) + O2 (MNXM735438)
Not balanced or not checked.
Compounds:
- formaldehyde (MNXM1364673; chebi:16842), CH2O, charge 0, SMILES [H]C([H])=O
- CO2 (MNXM13; chebi:16526), CO2, charge 0, SMILES O=C=O
- a 2'-deoxyadenosine in double-stranded DNA (MNXM1563319; rheaG:17897)
- succinate (MNXM25; chebi:30031), C4H4O4, charge -2, SMILES O=C([O-])CCC(=O)[O-]
- 2-oxoglutarate (MNXM1368744; chebi:16810), C5H4O5, charge -2, SMILES O=C([O-])CCC(=O)C(=O)[O-]
- an N(1)-methyl-2'-deoxyadenosine in double-stranded DNA (MNXM1563201; rheaG:14236)
- O2 (MNXM735438; chebi:15379), O2, charge 0, SMILES O=O

The same reaction in each source database:
- Rhea 70443: an N(1)-methyl-2'-deoxyadenosine in double-stranded DNA + 2-oxoglutarate + O2 = a 2'-deoxyadenosine in double-stranded DNA + formaldehyde + succinate + CO2 + H(+)
